(31R)-8,12-diethylbacteriochlorophyllide c (cpd33340) in ModelSEED biochemistry

formula C35H37MgN4O4, charge -1, mass 600.999; SMILES CCC1=C(C)C2=Cc3c([C@@H](C)O)c(C)c4[n]3[Mg]35<-[N]2=C1C=c1c(CC)c2c([n]13)=C(CC2=O)C1=[N]->5C(=C4C)[C@@H](C)[C@@H]1CCC(=O)[O-]

MetaCyc CPD-18860

Formed in:
- S-Adenosyl-L-methionine + (31R)-8,12-diethylbacteriochlorophyllide d <=> S-Adenosyl-homocysteine + H+ + (31R)-8,12-diethylbacteriochlorophyllide c (rxn45172)
Consumed in:
- H2O + S-Adenosyl-L-methionine + (31R)-8,12-diethylbacteriochlorophyllide c <=> L-Methionine + H+ + 5'-Deoxyadenosine + (31R)-8,12-diethyl-71-hydroxybacteriochlorophyllide c (rxn44418)
- H+ + Farnesyldiphosphate + (31R)-8,12-diethylbacteriochlorophyllide c <=> PPi + (31R)-8,12-diethylbacteriochlorophyll c (rxn44496)
- H2O + 2 S-Adenosyl-L-methionine + (31R)-8,12-diethylbacteriochlorophyllide c <=> 2 L-Methionine + 2 H+ + 2 5'-Deoxyadenosine + (31R)-8,12-diethylbacteriochlorophyllide e (rxn47125)